2',3'-cyclic-nucleotide 2'-phosphodiesterase/3'-nucleotidase (cpdB, b4213, UniProt P08331)

Organism: Escherichia coli K-12 MG1655
EC: 3.1.3.6, 3.1.4.16
Location: Periplasm
General function: Involved in hydrolase activity
Specific function: This bifunctional enzyme catalyzes two consecutive reactions during ribonucleic acid degradation. Converts a 2',3'- cyclic nucleotide to a 3'-nucleotide and then the 3'-nucleotide to the corresponding nucleoside and phosphate

Reactions
3'-AMP + Water => Adenosine + Phosphate (PMID 21988831)
3'-CMP + Water => Cytidine + Phosphate (PMID 21988831)
3'-UMP + Water => Phosphate + Uridine (PMID 21988831)
2',3'-Cyclic nucleotide + Water <=> Nucleoside 3'-phosphate
3'-Ribonucleotide + Water <=> Ribonucleoside + Phosphate
a nucleoside 3'-phosphate + Water => a ribonucleoside + Phosphate
a nucleoside 2',3'-cyclic phosphate + Water => a nucleoside 3'-phosphate + Hydrogen ion
Nucleoside 2',3'-cyclic phosphate + Water => nucleoside 3'-phosphate
A 3'-ribonucleotide + Water => a ribonucleoside + Inorganic phosphate

Metabolites
2',3'-Cyclic CMP; 2',3'-Cyclic UMP; 3'-AMP; 3'-CMP; 3'-UMP; Adenosine; Adenosine 2',3'-cyclic phosphate; Cytidine; Guanosine; Guanosine 2',3'-cyclic phosphate; Guanosine 3'-phosphate; Hydrogen ion; Inorganic phosphate; Phosphate; Uridine; Water

Gene Ontology
Function: 2',3'-cyclic-nucleotide 2'-phosphodiesterase activity; binding; catalytic activity; cation binding; cyclic-nucleotide phosphodiesterase activity; hydrolase activity; hydrolase activity, acting on ester bonds; ion binding; metal ion binding; nucleotide binding; phosphoric diester hydrolase activity; phosphoric ester hydrolase activity
Process: cellular nitrogen compound metabolic process; metabolic process; nitrogen compound metabolic process; nucleobase, nucleoside and nucleotide metabolic process; nucleobase, nucleoside, nucleotide and nucleic acid metabolic process; nucleoside phosphate metabolic process; nucleotide catabolic process; nucleotide metabolic process

References
PMID 9278503, PMID 7610040, PMID 16738553, PMID 9298646, PMID 2172762, PMID 3005231